Regulon: RbkR regulon
Organism: Halomicrobium mukohataei DSM 12286
Source: RegPrecise 3
Regulator type: Transcription factor
Size: 2 genes in 1 operons
Method: comparative genomics reconstruction; positions are relative to the first gene's start codon
Biological process: Riboflavin biosynthesis
Effector: Flavin mononucleotide
Regulator family: [Other]
Regulator locus tag: Hmuk_1112
Regulog: RbkR - Halobacteriales

Regulated operons:
Operon rbkR-ribB
  Site: GGATGACACATTCGTTATCC at -49 (score 5)
  rbkR (Hmuk_1112): DNA-binding HTH domain in riboflavin kinase / CTP-dependent archaeal riboflavin kinase
  ribB (Hmuk_1111): 3,4-dihydroxy-2-butanone 4-phosphate synthase
